Kcnn3 (MGI:MGI:2153183)
GO-CAM causal activity model. Organism: Mus musculus.

Other statements:
- Kcnn3 (located in cytoplasm) [PMID 16055520]
- Kcnn3 (located in plasma membrane) [PMID 16055520]